Pantothenate and CoA biosynthesis in Saccharomyces cerevisiae S288C
Subsystem of Smallbone2013 - Yeast metabolic model with modular rate law, merged with Pritchard 2002 (BioModels BIOMD0000000473), a genome-scale metabolic model of Saccharomyces cerevisiae S288C. It holds 2 reactions.
The model assigns no subsystems; reactions are grouped by the KEGG pathway of their KEGG reaction, so a group may be only a fragment of its pathway.

1. acetolactate synthase (r_0097)
   2 pyruvate <-> 2-acetyllactic acid + carbon dioxide  (cell)
   KEGG R00006

2. valine transaminase (r_1087)
   3-methyl-2-oxobutanoate + L-glutamate <-> 2-oxoglutarate + L-valine  (cell)
   KEGG R01214